Equation: 2 raffinose = 1(F)-alpha-D-galactosylraffinose + sucrose
Left side:
- 2 x raffinose: CHEBI:16634; formula C18H32O16, charge 0; SMILES OC[C@H]1O[C@H](OC[C@H]2O[C@H](O[C@]3(CO)O[C@H](CO)[C@@H](O)[C@@H]3O)[C@H](O)[C@@H](O)[C@@H]2O)[C@H](O)[C@@H](O)[C@H]1O
Right side:
- 1(F)-alpha-D-galactosylraffinose [1F-α-D-galactosylraffinose]: CHEBI:27603; formula C24H42O21, charge 0; SMILES OC[C@H]1O[C@H](OC[C@H]2O[C@H](O[C@]3(CO[C@H]4O[C@H](CO)[C@H](O)[C@H](O)[C@H]4O)O[C@H](CO)[C@@H](O)[C@@H]3O)[C@H](O)[C@@H](O)[C@@H]2O)[C@H](O)[C@@H](O)[C@H]1O
- sucrose: CHEBI:17992; formula C12H22O11, charge 0; SMILES OC[C@H]1O[C@@](CO)(O[C@H]2O[C@H](CO)[C@@H](O)[C@H](O)[C@H]2O)[C@@H](O)[C@@H]1O
Reaction SMILES (left to right): OC[C@H]1O[C@H](OC[C@H]2O[C@H](O[C@]3(CO)O[C@H](CO)[C@@H](O)[C@@H]3O)[C@H](O)[C@@H](O)[C@@H]2O)[C@H](O)[C@@H](O)[C@H]1O.OC[C@H]1O[C@H](OC[C@H]2O[C@H](O[C@]3(CO)O[C@H](CO)[C@@H](O)[C@@H]3O)[C@H](O)[C@@H](O)[C@@H]2O)[C@H](O)[C@@H](O)[C@H]1O>>OC[C@H]1O[C@H](OC[C@H]2O[C@H](O[C@]3(CO[C@H]4O[C@H](CO)[C@H](O)[C@H](O)[C@H]4O)O[C@H](CO)[C@@H](O)[C@@H]3O)[C@H](O)[C@@H](O)[C@@H]2O)[C@H](O)[C@@H](O)[C@H]1O.OC[C@H]1O[C@@](CO)(O[C@H]2O[C@H](CO)[C@@H](O)[C@H](O)[C@H]2O)[C@@H](O)[C@@H]1O
Status: approved, chemically balanced.

Literature: PMID:24253101

Enzyme classification: EC 2.4.1.166, raffinose--raffinose alpha-galactosyltransferase
Gene Ontology function: GO:0047234 raffinose-raffinose alpha-galactotransferase activity
Cross-references: MetaCyc RXN-11490; KEGG R00039
Rhea entry RHEA:14125.
